MNXR165232: transport of queosine

Reaction: queuosine [side 1] + H(+) [side 1] + ADP [side 1] + phosphate [side 1] = queuosine [side 2] + ATP [side 1] + H2O [side 1]
Mass and charge balanced. Transport between compartments.
Compounds:
- queuosine (MNXM1364013; metacycM:CPD-13053), C17H24N5O7, charge 1, SMILES NC1=NC2=C(C(=O)N1)C(C[NH2+]C1C=C[C@H](O)[C@@H]1O)=CN2[C@@H]1O[C@H](CO)[C@@H](O)[C@H]1O
- H(+) (MNXM1; mnx:PROTON), H, charge 1, SMILES [H+]
- ADP (MNXM40333; chebi:456216), C10H12N5O10P2, charge -3, SMILES NC1=NC=NC2=C1N=CN2[C@@H]1O[C@H](COP(=O)([O-])OP(=O)([O-])[O-])[C@@H](O)[C@H]1O
- phosphate (MNXM9; chebi:43474), HO4P, charge -2, SMILES [H]OP(=O)([O-])[O-]
- ATP (MNXM3; chebi:30616), C10H12N5O13P3, charge -4, SMILES NC1=NC=NC2=C1N=CN2[C@@H]1O[C@H](COP(=O)([O-])OP(=O)([O-])OP(=O)([O-])[O-])[C@@H](O)[C@H]1O
- H2O (WATER; mnx:WATER), H2O, charge 0, SMILES [H]O[H]
EC numbers: 7.2.2

The same reaction in each source database:
- MetaCyc RXN-21036 (transport of queosine): ATP [inside] + queuosine [outside] + H2O [inside] => ADP [inside] + phosphate [inside] + queuosine [inside] + H+ [inside]
